HDAC7: pathway-derived functional interactions
Reactome functional interaction network. Organism: Homo sapiens.

- HDAC7 acts on [catalysis] PML, SUMO1, UBE2I.
- HDAC7 inhibits (-) and is acted on by [activation, inhibition] AR, ATF2, EGR1, MAF1, PPARG, TP53.
- HDAC7 is acted on by [expression control, same complex, shared input] EP300.
- HDAC7 is acted on by [expression control] CTCF, ESR1, NR3C1, STAT1, STAT3, TFAP2C.
- HDAC7 is functionally linked, without direction, to [same complex, shared input] ARNT, CREBBP, HDAC3, HIF1A, NCOR1, NCOR2, RBPJ, SNW1, TBL1X, TBL1XR1.
- HDAC7 is functionally linked, without direction, to [same complex] NR2E1.
- HDAC7 is functionally linked, without direction, to [same reaction] CHD3, CHD4, HDAC1, HDAC2, JUN, MBD3, MECOM, MTA1, MTA2, MTA3, RBBP4, RBBP7, SALL4, SNAI1, SNAI2.
- HDAC7 is functionally linked, without direction, to [shared input] CITED2, NOTCH1.